Text mining of the figure suggests these Homo sapiens genes: NOX4, SRC, EGFR, NOTCH1

Caption: ROS can aid in CTC survival. Upregulation of NOX4 (vertical arrow pointing up) can enhance anoikis resistance and CTC survival via upregulation of the MAPK and PI3K pathways. NOX4-derived ROS can inhibit Src activity via direct oxidation of a cysteine residue, acting as a “redox” switch to limit Src activity during high oxidative stress, and ROS can also indirectly activate Src by inhibiting PTPs that normally turn it off. For EGFR, ROS can directly oxidize cysteine in EGFR’s kinase domain to enhance tyrosine kinase activity and indirectly activate signaling intermediary proteins by inactivating negative regulators such as PTPs, driving EGFR phosphorylation and downstream signaling. Peripheral mononuclear-myeloid-derived suppressor cells (PMN-MDSCs) and tumor cells form heterotypic clusters. The ROS generated from PMN-MDSCs, primarily from high activity of NOX2, act on associated CTCs to directly inhibit KEAP1 binding to NRF2 and activate the NRF2-ARE axis to induce Notch1 gene expression and promote anoikis resistance. Homotypic cell clustering induces a NOX4-mediated upregulation in fibronectin and desmosomal proteins to promote cancer cell aggregation and facilitate anoikis resistance. Created in BioRender. Gilchrist, D.E. (2026) https://BioRender.com/c2448457 (accessed on 25 March 2026)
Paper: The Pro-Metastatic Roles of ROS. Darin E. Gilchrist, et al. Antioxidants (Basel). 2026 May;15(5). PMC13203640, F5
Pathway figure: ROS can aid in CTC survival
